effector protein HopAB
KEGG ortholog K13452
Symbol: hopAB, avrPtoB
EC: 6.3.2.-

[Pathways]
- Plant-pathogen interaction (map04626)

[References]
- Gimenez-Ibanez S et al. AvrPtoB targets the LysM receptor kinase CERK1 to promote bacterial virulence on plants. Curr Biol 19:423-9 (2009) doi:10.1016/j.cub.2009.01.054
- Abramovitch RB et al. Pseudomonas type III effector AvrPtoB induces plant disease susceptibility by inhibition of host programmed cell death. EMBO J 22:60-9 (2003) doi:10.1093/emboj/cdg006
